acrR regulon
Escherichia coli K-12 MG1655, CoryneRegNet 7

Regulator gene: b0464, DNA-binding transcriptional repressor AcrR

Repressed targets (10):
Operon starting at b0463
  - acrA (b0463), multidrug efflux pump membrane fusion lipoprotein AcrA: site TACATACATTTGTGAATGTATGTA, experimental (RegulonDB)
  - acrB (b0462), multidrug efflux pump RND permease AcrB: experimental (RegulonDB)
- acrR (b0464), DNA-binding transcriptional repressor AcrR: site TACATACATTCACAAATGTATGTA, experimental (RegulonDB)
Operon starting at b1530
  - marR (b1530), DNA-binding transcriptional repressor MarR: site TTCATTCATT, experimental (RegulonDB)
  - marA (b1531), DNA-binding transcriptional dual regulator MarA: experimental (RegulonDB)
  - marB (b1532), multiple antibiotic resistance protein MarB: experimental (RegulonDB)
Operon starting at b1892
  - flhD (b1892), DNA-binding transcriptional dual regulator FlhD: site CACATACAAC, experimental (RegulonDB)
  - flhC (b1891), DNA-binding transcriptional dual regulator FlhC: experimental (RegulonDB)
- soxR (b4063), DNA-binding transcriptional dual regulator SoxR: site AAGTTAACTT, experimental (RegulonDB)
- soxS (b4062), DNA-binding transcriptional dual regulator SoxS: site AAGTTAACTT, experimental (RegulonDB)
